RHEA:75491: 25-hydroxyvitamin D3 sulfate(out) + n H(+)(out) = 25-hydroxyvitamin D3 sulfate(in) + n H(+)(in)

Left side:
- 25-hydroxyvitamin D3 sulfate [25-hydroxyvitamin D3 sulfate(1−)] (outside): CHEBI:194336; formula C27H43O5S, charge -1; SMILES C=C1CC[C@H](OS(=O)(=O)[O-])C/C1=C/C=C1\CCC[C@]2(C)[C@@H]([C@H](C)CCCC(C)(C)O)CC[C@@H]12
- n x H(+) [hydron] (outside): CHEBI:15378; formula H, charge 1; SMILES [H+]
Right side:
- 25-hydroxyvitamin D3 sulfate [25-hydroxyvitamin D3 sulfate(1−)] (inside): CHEBI:194336; formula C27H43O5S, charge -1; SMILES C=C1CC[C@H](OS(=O)(=O)[O-])C/C1=C/C=C1\CCC[C@]2(C)[C@@H]([C@H](C)CCCC(C)(C)O)CC[C@@H]12
- n x H(+) [hydron] (inside): CHEBI:15378; formula H, charge 1; SMILES [H+]
Reaction SMILES (left to right): [H][C@@]12CC[C@]([H])([C@H](C)CCCC(C)(C)O)[C@@]1(C)CCC/C2=C\C=C1\C[C@@H](OS(=O)(=O)[O-])CCC1=C.[H+].[H+].[H+].[H+].[H+]>>[H][C@@]12CC[C@]([H])([C@H](C)CCCC(C)(C)O)[C@@]1(C)CCC/C2=C\C=C1\C[C@@H](OS(=O)(=O)[O-])CCC1=C.[H+].[H+].[H+].[H+].[H+]
Status: approved, transport across a membrane, chemically balanced.

Enzymes curated in Swiss-Prot (6 proteins, 6 organisms):
- Homo sapiens (Human): SLC46A3, Lysosomal proton-coupled steroid conjugate and bile acid symporter SLC46A3 (Q7Z3Q1; experimental; PMID:36741448)
- Bos taurus (Bovine): SLC46A3, Lysosomal proton-coupled steroid conjugate and bile acid symporter SLC46A3 (A5D7V7; by similarity)
- Gallus gallus (Chicken): SLC46A3, Lysosomal proton-coupled steroid conjugate and bile acid symporter SLC46A3 (Q5F4B8; by similarity)
- Mus musculus (Mouse): Slc46a3, Lysosomal proton-coupled steroid conjugate and bile acid symporter SLC46A3 (Q9DC26; by similarity)
- Pongo abelii (Sumatran orangutan) (Pongo pygmaeus abelii): SLC46A3, Lysosomal proton-coupled steroid conjugate and bile acid symporter SLC46A3 (Q5RBM3; by similarity)
- Rattus norvegicus (Rat): Slc46a3, Lysosomal proton-coupled steroid conjugate and bile acid symporter SLC46A3 (Q5BK75; by similarity)

Literature: PMID:36741448
